4,4'-diapolycopenedioate biosynthesis

Source: MetaCyc pathway diagram

Identifier: PWY-6767

Processes:
1. 2 (2E,6E)-farnesyl diphosphate => diphosphate + presqualene diphosphate
   catalysed by: Squalene synthase-like 1; squalene synthase; SQS1 [endoplasmic reticulum]; squalene synthetase; HpnD; SQS [endoplasmic reticulum] (inhibited by zaragozic acid C [endoplasmic reticulum]); SQS2 [endoplasmic reticulum]
2. presqualene diphosphate => diphosphate + 15-cis-4,4'-diapophytoene
3. FAD + 15-cis-4,4'-diapophytoene + H+ => all-trans-4,4'-diapophytofluene + FADH2
   catalysed by: CrtN (needs or is activated by FAD) (inhibited by diphenylamine); CrtN
4. all-trans-4,4'-diapophytofluene + H+ + FAD => all-trans-4,4'-diapo-ζ-carotene + FADH2
   catalysed by: CrtN; CrtN (needs or is activated by FAD) (inhibited by diphenylamine)
5. FAD + all-trans-4,4'-diapo-ζ-carotene + H+ => FADH2 + all-trans-4,4'-diaponeurosporene
   catalysed by: CrtN; CrtN (needs or is activated by FAD) (inhibited by diphenylamine)
6. all-trans-4,4'-diaponeurosporene + H+ + FAD => all-trans-4,4'-diapolycopene + FADH2
   catalysed by: CrtN
7. all-trans-4,4'-diapolycopene + 4 O2 + 4 A(H2) => 4,4'-diapolycopen-4,4'-dial + 6 H2O + 4 A
   catalysed by: 15933032
8. 2 H2O + 2 A + 4,4'-diapolycopen-4,4'-dial => 2 A(H2) + 2 H+ + 4,4'-diapolycopenedioate
   catalysed by: Ald
9. 4,4'-diapolycopenedioate => 4,4'-diapolycopenedioate glycosyl diester
